# Cascade complex
Organism: Escherichia coli K-12
Complex Portal accession: CPX-1005
Also called: CRISPR associated complex for antiviral defence
Assembly: Heteroundecamer

CRISPR (clustered regularly interspaced short palindromic repeat), is an adaptive immune system that provides protection against mobile genetic elements (viruses, transposable elements and conjugative plasmids). The system memorizes previous infections by integrating short sequences of invading genomes (spacers) into the CRISPR locus. The spacers, interspaced with repeats, are expressed as small guide CRISPR RNAs (crRNAs) that are employed by Cas proteins to target invaders sequence-specifically upon a reoccurring infection. Upon viral invasion, the Cascade complex binds double-stranded DNA exhibiting sequence complementary to the crRNA spacer sequence, while displacing the non-target strand to form an R-loop, and then recruits the nuclease Cas3/ygcB (P38036) for target degradation.

Properties: The complex exhibits a sea-horse-shaped architecture, the 11 subunits are assembled into two structural layers. Six casC proteins, together with casD and casE, tightly pack to form the outer layer, the casC helical stack forming a groove in which the crRNA lies. The inner layer, consisting of the casA and the casB dimer, is connected to the outer layer mainly via casA–casD interactions as well as multiple relatively weak casC contact sites at their lateral regions.

Gene Ontology: double-stranded DNA binding (GO:0003690); CRISPR-cas system (GO:0099048); single-stranded DNA binding (GO:0003697)

Components:
CRISPR RNA (CHEBI:134528)
casB (CRISPR system Cascade subunit CasB, UniProt P76632), 2 copies
casE (CRISPR system Cascade subunit CasE, UniProt Q46897), 1 copy
casD (CRISPR system Cascade subunit CasD, UniProt Q46898), 1 copy
casC (CRISPR system Cascade subunit CasC, UniProt Q46899), 6 copies
casA (CRISPR system Cascade subunit CasA, UniProt Q46901), 1 copy

PDB structures: 4u7u, 5h9f, 5cd4, 5h9e, 4tvw, 4qyz
Evidence: physical interaction evidence used in manual assertion (ECO:0000353); intact:EBI-16196792
References: PMID 26863189, PMID 25118175, PMID 27672148